Reaction: H2O + Asn-Ala-Arg-ACC <-> ACC + Asn-Ala-Arg (SABIO-RK)

Dermatophagoides pteronyssinus: Serine endopeptidases (EC 3.4.21).
  - Asn-Ala-Arg-ACC + H2O => Asn-Ala-Arg + ACC; recombinant; pH 8.5, 37 °C; Km(Asn-Ala-Arg-ACC) 0.00019 ± 3e-05 M, kcat/Km(Asn-Ala-Arg-ACC) 3.7e-05 ± 6e-06 M^-1 s^-1, kcat 70 ± 3 s^-1, concentration(Asn-Ala-Arg-ACC) 0 to 0.0003 M, concentration(unknown compound) 3.25e-10 M